Drug: Nortriptyline hydrochloride (JP19/USP/INN)
KEGG drug D00816
Also called: Pamelor (TN)

[Properties]
* Formula: C19H21N. HCl
* Exact mass: 299.1441
* Mol weight: 299.84

[Efficacy]
* Antidepressant, Serotonin-noradrenaline reuptake inhibitor (SNRI)

[Diseases]
* Depression

[Targets]
* SLC6A4 (HTT)
* SLC6A2 (NAT1)

[Pathways of the targets]
* Synaptic vesicle cycle (hsa04721)
* Serotonergic synapse (hsa04726)

[Metabolism]
* Enzyme: CYP2D6

[Class]
* Neuropsychiatric agent
* DG01730  Non-selective monoamine reuptake inhibitor
* DG01728  Tricyclic antidepressant
* Metabolizing enzyme substrate
* DG01644  CYP2D6 substrate

[Products]
* NORTRIPTYLINE HCL (Direct_rx), NORTRIPTYLINE HCL (Direct_rx), NORTRIPTYLINE HCL (Direct_rx), NORTRIPTYLINE HYDROCHLORIDE (A-S Medication Solutions), NORTRIPTYLINE HYDROCHLORIDE (A-S Medication Solutions), NORTRIPTYLINE HYDROCHLORIDE (A-S Medication Solutions), NORTRIPTYLINE HYDROCHLORIDE (A-S Medication Solutions), NORTRIPTYLINE HYDROCHLORIDE (Advagen Pharma), NORTRIPTYLINE HYDROCHLORIDE (Advanced Rx Pharmacy of Tennessee), NORTRIPTYLINE HYDROCHLORIDE (Advanced Rx of Tennessee), NORTRIPTYLINE HYDROCHLORIDE (American Health Packaging), NORTRIPTYLINE HYDROCHLORIDE (Aphena Pharma Solutions - Tennessee), NORTRIPTYLINE HYDROCHLORIDE (Asclemed USA), NORTRIPTYLINE HYDROCHLORIDE (Bryant Ranch Prepack), NORTRIPTYLINE HYDROCHLORIDE (Bryant Ranch Prepack), NORTRIPTYLINE HYDROCHLORIDE (Bryant Ranch Prepack), NORTRIPTYLINE HYDROCHLORIDE (Bryant Ranch Prepack), NORTRIPTYLINE HYDROCHLORIDE (Bryant Ranch Prepack), NORTRIPTYLINE HYDROCHLORIDE (Bryant Ranch Prepack), NORTRIPTYLINE HYDROCHLORIDE (Bryant Ranch Prepack), NORTRIPTYLINE HYDROCHLORIDE (Bryant Ranch Prepack), NORTRIPTYLINE HYDROCHLORIDE (Coupler LLC), NORTRIPTYLINE HYDROCHLORIDE (Coupler LLC), NORTRIPTYLINE HYDROCHLORIDE (Coupler LLC), NORTRIPTYLINE HYDROCHLORIDE (Coupler LLC), NORTRIPTYLINE HYDROCHLORIDE (DIRECT RX), NORTRIPTYLINE HYDROCHLORIDE (Direct Rx), NORTRIPTYLINE HYDROCHLORIDE (Dr. Reddy's Laboratories), NORTRIPTYLINE HYDROCHLORIDE (Mayne Pharma), NORTRIPTYLINE HYDROCHLORIDE (Northwind Health Company), NORTRIPTYLINE HYDROCHLORIDE (Northwind Health Company), NORTRIPTYLINE HYDROCHLORIDE (NuCare Pharmaceuticals), NORTRIPTYLINE HYDROCHLORIDE (PAI Holdings), NORTRIPTYLINE HYDROCHLORIDE (PD-Rx Pharmaceuticals), NORTRIPTYLINE HYDROCHLORIDE (PD-Rx Pharmaceuticals), NORTRIPTYLINE HYDROCHLORIDE (Preferred Pharmaceuticals), NORTRIPTYLINE HYDROCHLORIDE (Preferred Pharmaceuticals), NORTRIPTYLINE HYDROCHLORIDE (Preferred Pharmaceuticals), NORTRIPTYLINE HYDROCHLORIDE (Proficient Rx LP), NORTRIPTYLINE HYDROCHLORIDE (Proficient Rx LP), NORTRIPTYLINE HYDROCHLORIDE (Proficient Rx LP), NORTRIPTYLINE HYDROCHLORIDE (Proficient Rx LP), NORTRIPTYLINE HYDROCHLORIDE (Proficient Rx LP), NORTRIPTYLINE HYDROCHLORIDE (Proficient Rx LP), NORTRIPTYLINE HYDROCHLORIDE (Proficient Rx LP), NORTRIPTYLINE HYDROCHLORIDE (Proficient Rx LP), NORTRIPTYLINE HYDROCHLORIDE (Proficient Rx LP), NORTRIPTYLINE HYDROCHLORIDE (REMEDYREPACK), NORTRIPTYLINE HYDROCHLORIDE (REMEDYREPACK), NORTRIPTYLINE HYDROCHLORIDE (REMEDYREPACK), NORTRIPTYLINE HYDROCHLORIDE (REMEDYREPACK), NORTRIPTYLINE HYDROCHLORIDE (REMEDYREPACK), NORTRIPTYLINE HYDROCHLORIDE (ST. MARY'S MEDICAL PARK PHARMACY), NORTRIPTYLINE HYDROCHLORIDE (St. Mary's Medical Park Pharmacy), NORTRIPTYLINE HYDROCHLORIDE (Sun Pharmaceutical Industries), NORTRIPTYLINE HYDROCHLORIDE (Teva Pharmaceuticals USA), NORTRIPTYLINE HYDROCHLORIDE (Zydus Lifesciences Limited), NORTRIPTYLINE HYDROCHLORIDE (Zydus Pharmaceuticals (USA))

[Classification]
* Anatomical Therapeutic Chemical (ATC) classification > N NERVOUS SYSTEM > N06 PSYCHOANALEPTICS > N06A ANTIDEPRESSANTS > N06AA Non-selective monoamine reuptake inhibitors > N06AA10 Nortriptyline
* USP drug classification > Antidepressants > Tricyclics > Nortriptyline
* Therapeutic category of drugs in Japan > 1  Agents affecting nervous system and sensory organs > 11  Agents affecting central nervous system > 117  Psychotropics > 1179  Others
* Drug groups > Neuropsychiatric agent > DG01730  Non-selective monoamine reuptake inhibitor > DG00935  Nortriptyline
* Drug groups > Neuropsychiatric agent > DG01728  Tricyclic antidepressant > DG00935  Nortriptyline
* Drug groups > Metabolizing enzyme substrate > DG01644  CYP2D6 substrate > DG00935  Nortriptyline
* Target-based classification of drugs > Transporters > Solute carrier family > SLC6 > SLC6A2 (NAT1)
* Target-based classification of drugs > Transporters > Solute carrier family > SLC6 > SLC6A4 (HTT)
* Drugs listed in the Japanese Pharmacopoeia > Chemicals
* Drug metabolizing enzymes and transporters [br08309.html] > Drug metabolizing enzymes
* Pharmacogenomic biomarkers [br08341.html] > Polymorphisms and mutations affecting drug response

[Comment]
* Therapeutic category: 1179
* ATC code: N06AA10
* Chemical structure group: DG00935
* Product (DG00935): D00816<JP/US>

[Cross-references]
* CAS: 894-71-3
* PubChem: 7847881
* ChEBI: 7641
* LigandBox: D00816
* J-GLOBAL: J358.588C
